MNXR160026: O-antigen polysaccharide consisting of 10 repeat units group O:54 to lipopolysaccharide ligase

Reaction: Extracellular lipopolysaccharide group O:54 with a short O antigen polysaccharide + undecaprenyl diphosphate = Periplasmic O antigen group O:54 polysaccharide with 10 repeat units + Core oligosaccharide lipid A
Not balanced or not checked.
Compounds:
- Extracellular lipopolysaccharide group O:54 with a short O antigen polysaccharide (MNXM1092163; biggM:LPS54)
- undecaprenyl diphosphate (MNXM1364680; chebi:53042), C55H92O7P2, charge 0, SMILES CC(C)=CCCC(C)=CCCC(C)=CCCC(C)=CCCC(C)=CCCC(C)=CCCC(C)=CCCC(C)=CCCC(C)=CCCC(C)=CCCC(C)=CCOP(=O)(O)OP(=O)(O)O
- Periplasmic O antigen group O:54 polysaccharide with 10 repeat units (MNXM1092371; biggM:OA54)
- Core oligosaccharide lipid A (MNXM47647; biggM:colipa), C176H307N2O100P4, charge -7, SMILES CCCCCCCCCCCCCC(=O)OC(CCCCCCCCCCC)CC(=O)OC1C(NC(=O)CC(CCCCCCCCCCC)OC(=O)CCCCCCCCCCC)C(OCC2OC(OP(=O)([O-])O)C(NC(=O)CC(O)CCCCCCCCCCC)C(OC(=O)CC(O)CCCCCCCCCCC)C2O)OC(COC2(C(=O)[O-])CC(OC3(C(=O)[O-])CC(OC4(C(=O)[O-])CC(O)C(O)C(C(O)CO)O4)C(OC4OC(C)C(O)C(O)C4O)C(C(O)CO)O3)C(OC3OC(C(O)CO)C(OP(=O)([O-])O)C(OC4OC(C(O)COC5OC(C(O)CO)C(O)C(O)C5O)C(OP(=O)([O-])O)C(OC5OC(COC6OC(CO)C(O)C(O)C6O)C(O)C(OC6OC(CO)C(O)C(O)C6OC6OC(COC7OC(C(O)CO)C(O)C(O)C7O)C(O)C(O)C6O)C5O)C4O)C3O)C(C(O)CO)O2)C1OP(=O)([O-])O

The same reaction in each source database:
- BiGG OA54LL (O-antigen polysaccharide consisting of 10 repeat units group O:54 to lipopolysaccharide ligase): H+ + Undecaprenyl diphosphate + Extracellular lipopolysaccharide group O:54 with a short O antigen polysaccharide = Core oligosaccharide lipid A + Periplasmic O antigen group O:54 polysaccharide with 10 repeat units
